Enzyme: phosphoinositide 5-phosphatase
EC 3.1.3.36
Class: Hydrolases > Acting on ester bonds > Phosphoric-monoester hydrolases
Systematic name: phosphatidyl-myo-inositol-4,5-bisphosphate 4-phosphohydrolase
Also called: type II inositol polyphosphate 5-phosphatase; triphosphoinositide phosphatase; IP3 phosphatase; PtdIns(4,5)P2 phosphatase; triphosphoinositide phosphomonoesterase; diphosphoinositide phosphatase; inositol 1,4,5-triphosphate 5-phosphomonoesterase; inositol triphosphate 5-phosphomonoesterase; phosphatidylinositol-bisphosphatase; phosphatidyl-myo-inositol-4,5-bisphosphate phosphatase; phosphatidylinositol 4,5-bisphosphate phosphatase; polyphosphoinositol lipid 5-phosphatase; phosphatidyl-inositol-bisphosphate phosphatase

Reaction:
1-phosphatidyl-1D-myo-inositol 4,5-bisphosphate + H2O = 1-phosphatidyl-1D-myo-inositol 4-phosphate + phosphate

Reactions in KEGG:
Phosphatidylinositol-3,4,5-trisphosphate + H2O <=> 1-Phosphatidyl-1D-myo-inositol 3,4-bisphosphate + Orthophosphate (R09827)
1-Phosphatidyl-D-myo-inositol 4,5-bisphosphate + H2O <=> 1-Phosphatidyl-1D-myo-inositol 4-phosphate + Orthophosphate (R04404)

Substrates:
1-phosphatidyl-1D-myo-inositol 4,5-bisphosphate; H2O

Products:
1-phosphatidyl-1D-myo-inositol 4-phosphate; phosphate

Pathways:
Inositol phosphate metabolism (map00562)
Metabolic pathways (map01100)

Comment:
These enzymes can also remove the 5-phosphate from Ins(1,4,5)P3 and/or Ins(1,3,4,5)P4. They are a diverse family of enzymes, with differing abilities to catalyse two or more of the four reactions listed. They are thought to use inositol lipids rather than inositol phosphates as substrates in vivo. All of them can use either or both of PtdIns(4,5)P2 and PtdIns(3,4,5)P3 as substrates; this is the main property that distinguishes them from EC 3.1.3.56, inositol-polyphosphate 5-phosphatase.

Orthologs:
inositol polyphosphate 5-phosphatase INPP5B/F (INPP5B_F, K01099): human INPP5B, OCRL, INPP5E, SYNJ1, SYNJ2
inositol polyphosphate 5-phosphatase INPP5E (INPP5E, K20278): human INPP5E
synaptojanin (SYNJ, K20279): human SYNJ1, SYNJ2; budding yeast INP51, INP52, INP53

History:
EC 3.1.3.36 created 1972, modified 2002

References:
Dawson RM and Thompson W. The triphosphoinositide phosphomonoesterase of brain tissue. Biochem J 91:244-50 (1964) PMID:4284485
Roach PD and Palmer FB. Human erythrocyte cytosol phosphatidyl-inositol-bisphosphate phosphatase. Biochim Biophys Acta 661:323-33 (1981) PMID:6271223
Woscholski R and Parker PJ. Inositol phosphatases: constructive destruction of phosphoinositides and inositol phosphates. In: Cockcroft S (ed). Biology of Phosphoinositides. Oxford: Biology of Phosphoinositides; 2000. p. 320-338.
